Il-1 receptor-Il-1a complex
Organism: Mus musculus
Source: CORUM 5.0

Subunits:
1. Il1a
2. Il1r1
3. Il1rap